Organism: Bacillus subtilis subsp. subtilis str. 168
Source: Abasy Atlas
Method: natural decomposition of the regulatory network into locally independent modules

Genes:
- bioB: biotin synthase
- bioD: ATP-dependent dethiobiotin synthetase BioD
- bioF: 8-amino-7-oxononanoate synthase
- bioI: biotin biosynthesis cytochrome P450
- bioK
- bioW: 6-carboxyhexanoate--CoA ligase
- bioY: biotin transporter BioY
- bioYB: biotin transporter BioYB
- birA: bifunctional protein BirA
- phoE: phosphatase PhoE
- yhfS: acetyl-CoA acetyltransferase
- yhfT: acyl--CoA ligase
- ytbQ: hypothetical protein

Regulatory module: Module M98: cellular protein modification process
Enriched processes: cellular protein modification process (GO:0006464, q = 3.8e-02); biotin biosynthetic process (GO:0009102, q = 3.5e-14)
